ARHGAP21: innate immunity interactions
Curated in InnateDB. Organism: Homo sapiens.

- ARHGAP21 interacts with ARF1 (physical association). affinity chromatography technology, PMID 19211056
- ARHGAP21 physically associates with ARHGAP21 (physical association). affinity chromatography technology, PMID 19211056